Enzyme: N-acetyllactosaminide beta-1,3-N-acetylglucosaminyltransferase
EC 2.4.1.149
Class: Transferases > Glycosyltransferases > Hexosyltransferases
Systematic name: UDP-N-acetyl-alpha-D-glucosamine:beta-D-galactosyl-(1->4)-N-acetyl-beta-D-glucosaminyl-R 3-beta N-acetylglucosaminyltransferase (configuration-inverting)
Also called: uridine diphosphoacetylglucosamine-acetyllactosaminide beta1->3-acetylglucosaminyltransferase; poly-N-acetyllactosamine extension enzyme; Galbeta1->4GlcNAc-R beta1->3 N-acetylglucosaminyltransferase; UDP-GlcNAc:GalR beta-D-3-N-acetylglucosaminyltransferase; N-acetyllactosamine beta(1-3)N-acetylglucosaminyltransferase; UDP-GlcNAc:Galbeta1->4GlcNAcbeta-Rbeta1->3-N-acetylglucosaminyltransferase; GnTE; UDP-N-acetyl-D-glucosamine:beta-D-galactosyl-1,4-N-acetyl-D-glucosamine beta-1,3-acetyl-D-glucosaminyltransferase; beta-galactosyl-N-acetylglucosaminylgalactosylglucosyl-ceramide beta-1,3-acetylglucosaminyltransferase; UDP-N-acetyl-D-glucosamine:beta-D-galactosyl-(1->4)-N-acetyl-D-glucosamine 3-beta-N-acetyl-D-glucosaminyltransferase

[Reaction]
  UDP-N-acetyl-alpha-D-glucosamine + beta-D-galactosyl-(1->4)-N-acetyl-beta-D-glucosaminyl-R = UDP + N-acetyl-beta-D-glucosaminyl-(1->3)-beta-D-galactosyl-(1->4)-N-acetyl-beta-D-glucosaminyl-R

[Reactions in KEGG]
  UDP-N-acetyl-alpha-D-glucosamine + beta-D-Galactosyl-(1->4)-N-acetyl-beta-D-glucosaminyl-R <=> UDP + N-Acetyl-beta-D-glucosaminyl-1,3-beta-D-galactosyl-1,4-N-acetyl-D-glucosaminyl-R (R02789)
  UDP-N-acetyl-alpha-D-glucosamine + beta-D-Galactosyl-(1->4)-N-acetyl-beta-D-glucosaminyl-(1->3)-beta-D-galactosyl-(1->4)-beta-D-glucosyl-(1<->1)-ceramide <=> UDP + N-Acetyl-D-glucosaminyl-1,3-beta-D-galactosyl-1,4-N-acetyl-beta-D-glucosaminyl-1,3-beta-D-galactosyl-1,4-beta-D-glucosylceramide (R04659)
  UDP-N-acetyl-D-glucosamine + nLc6Cer <=> UDP + nLc7Cer (R05974)
  UDP-N-acetyl-D-glucosamine + Paragloboside <=> UDP + nLc5Cer (R05975)

[Substrates]
  UDP-N-acetyl-alpha-D-glucosamine; beta-D-galactosyl-(1->4)-N-acetyl-beta-D-glucosaminyl-R

[Products]
  UDP; N-acetyl-beta-D-glucosaminyl-(1->3)-beta-D-galactosyl-(1->4)-N-acetyl-beta-D-glucosaminyl-R

[Pathways]
  Glycosaminoglycan biosynthesis - keratan sulfate (map00533)
  Glycosphingolipid biosynthesis - lacto and neolacto series (map00601)
  Metabolic pathways (map01100)

[Comment]
  Acts on beta-galactosyl-1,4-N-acetylglucosaminyl termini on glycoproteins, glycolipids, and oligosaccharides.

[Orthologs]
  beta-1,3-N-acetylglucosaminyltransferase 3 (B3GNT3, K07970): human B3GNT3
  N-acetyllactosaminide beta-1,3-N-acetylglucosaminyltransferase (B3GNT2, K00741): human B3GNT2, B4GAT1
  beta-1,3-N-acetylglucosaminyltransferase 4 (B3GNT4, K07971): human B3GNT4

[History]
  EC 2.4.1.149 created 1984 (EC 2.4.1.163 created 1989, incorporated 2016), modified 2016

[References]
  van den Eijnden DH et al. Novikoff ascites tumor cells contain N-acetyllactosaminide beta 1 leads to 3 and beta 1 leads to 6 N-acetylglucosaminyltransferase activity. J Biol Chem 258:3435-7 (1983) PMID:6219989
  Basu M and Basu S. Biosynthesis in vitro of Ii core glycosphingolipids from neolactotetraosylceramide by beta 1-3- and beta 1-6-N-acetylglucosaminyltransferases from mouse T-lymphoma. J Biol Chem 259:12557-62 (1984) PMID:6238026
  Takeya A et al. The presence of N-acetyllactosamine and lactose: beta (1-3)N-acetylglucosaminyltransferase activity in human urine. Jpn J Med Sci Biol 38:1-8 (1985) PMID:3160874
